Pathway: glucocorticoid biosynthesis
Organism: Homo sapiens (Human)

Class: Steroid biosynthesis

Member: Cytochrome P450 11B1, mitochondrial, gene CYP11B1, UniProt P15538, EC 1.14.15.4
  a steroid + 2 reduced [adrenodoxin] + O2 + 2 H(+) => an 11beta-hydroxysteroid + 2 oxidized [adrenodoxin] + H2O [RHEA:15629] PMID:12530636, PMID:1518866, PMID:1775135, PMID:18215163, PMID:23322723, PMID:23685396, PMID:29277707
  11-deoxycortisol + 2 reduced [adrenodoxin] + O2 + 2 H(+) => cortisol + 2 oxidized [adrenodoxin] + H2O [RHEA:46100] PMID:12530636, PMID:1775135, PMID:18215163, PMID:23322723, PMID:23685396, PMID:29277707
  21-hydroxyprogesterone + 2 reduced [adrenodoxin] + O2 + 2 H(+) => corticosterone + 2 oxidized [adrenodoxin] + H2O [RHEA:46104] PMID:12530636, PMID:1518866, PMID:1775135, PMID:18215163, PMID:23322723, PMID:23685396, PMID:29277707
  androst-4-ene-3,17-dione + 2 reduced [adrenodoxin] + O2 + 2 H(+) => 11beta-hydroxyandrost-4-ene-3,17-dione + 2 oxidized [adrenodoxin] + H2O [RHEA:84071] PMID:23685396, PMID:29277707
  testosterone + 2 reduced [adrenodoxin] + O2 + 2 H(+) => 11beta,17beta-dihydroxyandrost-4-ene-3-one + 2 oxidized [adrenodoxin] + H2O [RHEA:86455] PMID:23685396, PMID:29277707
  Cofactors: heme
  Location: Mitochondrion inner membrane; Peripheral membrane protein
  Evidence for the pathway: experimental (PMID:18215163)
Member: Steroid 17-alpha-hydroxylase/17,20 lyase, gene CYP17A1, UniProt P05093, EC 1.14.14.19, 1.14.14.32
  a C21-steroid + reduced [NADPH--hemoprotein reductase] + O2 => a 17alpha-hydroxy-C21-steroid + oxidized [NADPH--hemoprotein reductase] + H2O + H(+) [RHEA:65760] PMID:22266943, PMID:25301938, PMID:27339894
  progesterone + reduced [NADPH--hemoprotein reductase] + O2 => 17alpha-hydroxyprogesterone + oxidized [NADPH--hemoprotein reductase] + H2O + H(+) [RHEA:46308] PMID:25301938, PMID:36640554, PMID:9452426
  pregnenolone + reduced [NADPH--hemoprotein reductase] + O2 => 17alpha-hydroxypregnenolone + oxidized [NADPH--hemoprotein reductase] + H2O + H(+) [RHEA:50236] PMID:36640554, PMID:9452426
  17alpha-hydroxyprogesterone + reduced [NADPH--hemoprotein reductase] + O2 => androst-4-ene-3,17-dione + acetate + oxidized [NADPH--hemoprotein reductase] + H2O + 2 H(+) [RHEA:14753] PMID:22266943, PMID:27339894, PMID:36640554
  17alpha-hydroxyprogesterone + reduced [NADPH--hemoprotein reductase] + O2 => 16alpha,17alpha-dihydroxyprogesterone + oxidized [NADPH--hemoprotein reductase] + H2O + H(+) [RHEA:53216] PMID:27339894
  16alpha,17alpha-dihydroxyprogesterone + reduced [NADPH--hemoprotein reductase] + O2 => 6beta,16alpha,17alpha-trihydroxyprogesterone + oxidized [NADPH--hemoprotein reductase] + H2O + H(+) [RHEA:53220] PMID:27339894
  17alpha-hydroxypregnenolone + reduced [NADPH--hemoprotein reductase] + O2 => 3beta-hydroxyandrost-5-en-17-one + acetate + oxidized [NADPH--hemoprotein reductase] + H2O + 2 H(+) [RHEA:50244] PMID:22266943, PMID:25301938, PMID:27339894
  16alpha,17alpha-dihydroxypregnenolone + reduced [NADPH--hemoprotein reductase] + O2 => 3beta,16alpha-dihydroxy-androst-5-en-17-one + acetate + oxidized [NADPH--hemoprotein reductase] + H2O + 2 H(+) [RHEA:53224] PMID:25301938, PMID:27339894
  3beta-hydroxyandrost-5-en-17-one + reduced [NADPH--hemoprotein reductase] + O2 => 3beta,16alpha-dihydroxy-androst-5-en-17-one + oxidized [NADPH--hemoprotein reductase] + H2O + H(+) [RHEA:47220] PMID:27339894
  androst-4-ene-3,17-dione + reduced [NADPH--hemoprotein reductase] + O2 => 16alpha-hydroxyandrost-4-ene-3,17-dione + oxidized [NADPH--hemoprotein reductase] + H2O + H(+) [RHEA:53228] PMID:27339894
  Cofactors: heme
  Regulation: Regulated predominantly by intracellular cAMP levels (PubMed:10720067). The 17,20-lyase activity is stimulated by cytochrome b5, which acts as an allosteric effector increasing the Vmax of the lyase activity (PubMed:27339894, PubMed:9452426).
  Location: Endoplasmic reticulum membrane. Microsome membrane
  Evidence for the pathway: experimental (PMID:25301938, PMID:9452426)
